Pathway figure: 2PE biosynthetic pathway in roses
Paper: Biosynthesis of 2-Phenylethanol in Rose Petals Is Linked to the Expression of One Allele of RhPAAS. Aymeric Roccia, et al. Plant Physiol. 2019 Mar;179(3):1064-1079. PMC6393788, F1
Automatic matches of the figure's words to Homo sapiens gene names (unchecked): JTB, SERPINA1, SLC1A5

Caption: The 2PE biosynthetic pathway in roses. AAAT, AROMATIC AMINO ACID AMINOTRANSFERASE (R. hybrida cv Yves Piaget, RyAAAT3 gene; ); AAT, ACETYL-COENZYME A:GERANIOL/CITRONELLOL ACETYL TRANSFERASE (R. hybrida cv Fragrant Cloud, RhAAT1 gene; ); Glu, β-GLUCOSIDASE (R. hybrida cv Hoh-Jun, β-glucosidase enzyme; ); PAAS, PHENYLACETALDEHYDE SYNTHASE (R. hybrida cv Fragrant Cloud, RhPAAS gene; ; R. hybrida cv Hoh-Jun, AADC gene; ); PAR, PHENYLACETALDEHYDE REDUCTASE (R. x hybrida cv Hoh-Jun, PAR enzyme; ; R. damascena, PAR gene; ); PPDC, PHENYLPYRUVATE DECARBOXYLASE (R. x hybrida cv Yves Piaget, RyPPDC gene; ); ?, putative glycosyltransferase, not yet characterized. Dashed arrows indicate an alternative pathway ().
